Curated chemical-gene interactions, Comparative Toxicogenomics Database
Organism: Homo sapiens

Effects on cell and tissue processes:
- the compound results in decreased cell population proliferation, in Pancreas, Cell Line, Tumor (PMID 11390017)

Compound: MZ 5-156 (MeSH C106656)
